Lipid IV(A) biosynthesis in Burkholderia ambifaria (strain ATCC BAA-244 / DSM 16087 / CCUG 44356 / LMG 19182 / AMMD) (Burkholderia cepacia (strain AMMD))

Class: Glycolipid biosynthesis

Sub-pathway: lipid IV(A) from (3R)-3-hydroxytetradecanoyl-[acyl-carrier-protein] and UDP-N-acetyl-alpha-D-glucosamine
Step 1 of 6: Acyl-[acyl-carrier-protein]--UDP-N-acetylglucosamine O-acyltransferase, gene lpxA (Bamb_2040), UniProt Q0BE27, EC 2.3.1.129
  a (3R)-hydroxyacyl-[ACP] + UDP-N-acetyl-alpha-D-glucosamine = a UDP-3-O-[(3R)-3-hydroxyacyl]-N-acetyl-alpha-D-glucosamine + holo-[ACP] [RHEA:67812]
  Location: Cytoplasm
  Evidence for the pathway: by sequence model
Step 2 of 6: UDP-3-O-acyl-N-acetylglucosamine deacetylase, gene lpxC (Bamb_0470), UniProt Q0BIJ4, EC 3.5.1.108
  a UDP-3-O-[(3R)-3-hydroxyacyl]-N-acetyl-alpha-D-glucosamine + H2O = a UDP-3-O-[(3R)-3-hydroxyacyl]-alpha-D-glucosamine + acetate [RHEA:67816]
  Cofactors: Zn(2+)
  Function: Catalyzes the hydrolysis of UDP-3-O-myristoyl-N-acetylglucosamine to form UDP-3-O-myristoylglucosamine and acetate, the committed step in lipid A biosynthesis.
  Evidence for the pathway: by sequence model
Step 6 of 6: Tetraacyldisaccharide 4'-kinase, gene lpxK (Bamb_2593), UniProt Q0BCH4, EC 2.7.1.130
  a lipid A disaccharide + ATP = a lipid IVA + ADP + H(+) [RHEA:67840]
  Function: Transfers the gamma-phosphate of ATP to the 4'-position of a tetraacyldisaccharide 1-phosphate intermediate (termed DS-1-P) to form tetraacyldisaccharide 1,4'-bis-phosphate (lipid IVA).
  Evidence for the pathway: by sequence model
